# CPNE6
Organism: Homo sapiens
Identifier: O95741
Protein name: Copine-6

Regulation collected from pathway and interaction resources:
1. Binding partners, no direction known: AK5 [HPRD, SPIKE; PMID 16169070]

Intercellular roles and location: intracellular, plasma membrane